Complex: Molybdopterin synthase
Species: Homo sapiens
Database: CORUM
Description: Molybdenum cofactor (Moco)1 biosynthesis is an ancient, ubiquitous, and highly conserved pathway leading to the biochemical activation of molybdenum. Moco is essential for the activity of sulfite oxidase, xanthine dehydrogenase, and aldehyde oxidase in humans. MOCS2A and MOCS2B are encoded on a single bicistronic mRNA.
Functions: protein binding; vitamin biosynthetic process; molybdopterin cofactor biosynthetic process; prosthetic group biosynthetic process
Disease: Human Moco deficiency leads to the pleiotropic loss of all three of these molybdoenzymes and usually progresses to death at an early age.
Cell line: in vitro
Purification: molecular sieving
Reference: PMID 12732628

Subunits (1):
- MOCS2 (molybdenum cofactor synthesis 2): Molybdopterin synthase sulfur carrier subunit; 2 copies
